Increase, SREBF1 leads to Accumulation, Triglyceride
Key event relationship 3550, AOP-Wiki
Upstream event: Increase, SREBF1
Downstream event: Accumulation, Triglyceride

Part of:
- Mineralocorticoid Receptor Activation Leading to Increased Body Mass Index (AOP 580)